Identifying Consensus Disease Pathways in Parkinson's Disease Using an Integrative Systems Biology Approach
Identifying Consensus Disease Pathways in Parkinson's Disease Using an Integrative Systems Biology Approach. Yvonne J. K. Edwards, et al. PLoS One. 2011;6(2):e16917. PMC3043094, F3

Similar to a gene expression array, those genes with significant expression in the GWAS study are green, those in the expression study are pink and those that are significant in both are yellow.

Automatic matches of the figure's words to Homo sapiens gene names (unchecked): PPID, PLN, CAV1, CAV2, CAV3, BCR, CD38
